MNXR199990: reaction in the MetaNetX namespace

Reaction: S-adenosyl-L-homocysteine (MNXM1102167) + Quinolinone A (MNXM1385984) + H(+) (MNXM1) = S-adenosyl-L-methionine (MNXM1363767) + yaequinolone A2 (MNXM1559863)
Mass and charge balanced.
Compounds:
- S-adenosyl-L-homocysteine (MNXM1102167; chebi:57856), C14H20N6O5S, charge 0, SMILES NC1=NC=NC2=C1N=CN2[C@@H]1O[C@H](CSCC[C@H]([NH3+])C(=O)[O-])[C@@H](O)[C@H]1O
- Quinolinone A (MNXM1385984; chebi:203920), C17H17NO4, charge 0, SMILES COC1=CC=C([C@@]2(O)C3=C(C=CC=C3)NC(=O)[C@@H]2OC)C=C1
- H(+) (MNXM1; mnx:PROTON), H, charge 1, SMILES [H+]
- S-adenosyl-L-methionine (MNXM1363767; chebi:59789), C15H23N6O5S, charge 1, SMILES C[S+](CC[C@H]([NH3+])C(=O)[O-])C[C@H]1O[C@@H](N2C=NC3=C2N=CN=C3N)[C@H](O)[C@@H]1O
- yaequinolone A2 (MNXM1559863; metacycM:CPD-25949), C16H15NO4, charge 0, SMILES COC1=CC=C([C@@]2(O)C3=C(C=CC=C3)NC(=O)[C@@H]2O)C=C1
EC numbers: 2.1.1

The same reaction in each source database:
- MetaCyc RXN-23348: S-adenosyl-L-methionine + yaequinolone A2 => S-adenosyl-L-homocysteine + quinolinone A + H+
